Organism: Corynebacterium aurimucosum (strain ATCC 700975 / DSM 44827 / CIP 107346 / CN-1) (Corynebacterium nigricans)

Regulator: Arginine repressor, gene argR (cauri_1347), UniProt C3PGI6
  Location: Cytoplasm
  Function: Regulates arginine biosynthesis genes.

Sub-pathway: N(2)-acetyl-L-ornithine from L-glutamate
Step 3 of 4: N-acetyl-gamma-glutamyl-phosphate reductase, gene argC (cauri_1352), UniProt C3PGJ1, EC 1.2.1.38
  N-acetyl-L-glutamate 5-semialdehyde + phosphate + NADP(+) = N-acetyl-L-glutamyl 5-phosphate + NADPH + H(+) [RHEA:21588]
  Location: Cytoplasm
  Evidence for the pathway: by sequence model

Pathway: L-arginine biosynthesis (amino-acid biosynthesis) in Corynebacterium aurimucosum (strain ATCC 700975 / DSM 44827 / CIP 107346 / CN-1) (Corynebacterium nigricans).
